# HDAC11-SPI1 complex

Organism: Homo sapiens
Source: CORUM
Cell line: HEK293T cells
Purification: flag tag
Reference: PMID 30456376

HDAC11, that belongs to the class IV HDAC family, controls the expression of the pro-inflammatory chemokine C-C motif ligand 2 (CCL2) gene by enabling the binding of PU.1 transcription factor to the CCL2 promoter (PMID: 30456376).

Subunits (2):
- HDAC11 (histone deacetylase 11): Histone deacetylase 11
- SPI1 (Spi-1 proto-oncogene): Transcription factor PU.1

Synonyms: HDAC11- PU.1 complex
Functions: regulation of DNA-templated transcription; transcription factor binding; histone deacetylase binding
Disease: The loss of HDAC11 in KO mice in a multiple sclerosis mouse model significantly reduces clinical severity and demyelination of the spinal cord in the post-acute phase of experimental autoimmune encephalomyelitis (PMID: 30456376).
